A mathematical model

Compartments: CCO-CYTOSOL

Species
- CO2: symbol CARBON__45__DIOXIDE_c; CHEBI:16526; cas 124-38-9; HMDB HMDB01967; PubChem 280; KEGG C00011
- (S)-malate: symbol MAL_c; CHEBI:15589; cas 6915-15-7; HMDB HMDB00156; PubChem 5459792; KEGG C00149
- NAD+: symbol NAD_c; CHEBI:57540; cas 53-84-9; HMDB HMDB00902; PubChem 15938971; KEGG C00003
- NADH: symbol NADH_c; CHEBI:57945; cas 58-68-4; HMDB HMDB01487; PubChem 21604869; KEGG C00004
- NADP+: symbol NADP_c; CHEBI:58349; cas 53-59-8; HMDB HMDB00217; PubChem 15938972; KEGG C00006
- NADPH: symbol NADPH_c; CHEBI:57783; cas 2646-71-1; HMDB HMDB00221; PubChem 15983949; KEGG C00005
- oxaloacetate: symbol OXALACETIC_ACID_c; CHEBI:16452; cas 328-42-7; HMDB HMDB00223; PubChem 164550; KEGG C00036
- H+: symbol PROTON_c; CHEBI:15378; cas 12408-02-5; HMDB HMDB59597; PubChem 1038; KEGG C00080
- pyruvate: symbol PYRUVATE_c; CHEBI:15361; cas 127-17-3; HMDB HMDB00243; PubChem 107735; KEGG C00022

Reactions
1. MALATE-DEH-RXN: (S)-malate + NAD+ <=> oxaloacetate + NADH + H+
   EC 1.1.1.37, rhea 21435, KEGG R00342
2. MALATE-DEHYDROGENASE-NADP+-RXN: (S)-malate + NADP+ <=> H+ + NADPH + oxaloacetate
   EC 1.1.1.82, KEGG R00343
3. OXALODECARB-RXN: oxaloacetate + H+ => pyruvate + CO2
   EC 4.1.1.112, rhea 15642, KEGG R00217

This is Generated from the BioCyc Pathway/Genome Database Rhodospirillum rubrum ATCC 11170 (SBML model, repository pnnl/Pathway_Controlled_Optimization).